Pathway figure: The MSCi@MN platform mimicking the native exosome secretion pathway
Paper: Mesenchymal Stem Cell‐Inspired Microneedle Platform for NIR‐responsive Immunomodulation and Accelerated Chronic Wound Healing. Chan Ho Moon, et al. Adv Mater. 2025 Oct 25;38(11). PMC12921356, S1
Possible Homo sapiens genes, matched automatically to the figure's text: MSC, NOC2L, SOX10, ATP8A2, ADCY1, ADCY2, ADCY3, ADCY4, ADCY5, ADCY6, ADCY7, ADCY8, ADCY9, ADCY10, SAA1, SAA2, SAA4, MAX, COL6A1, COL6A2, COL6A3, COL6A5, COL6A6, COL7A1, COL8A1, COL8A2, COL9A1, COL9A2, COL9A3, COL10A1, COL11A1, COL11A2, COL12A1, COL13A1, COL14A1, COL15A1, COL16A1, COL17A1, COL18A1, COL19A1, COL20A1, COL21A1, COL22A1, COL23A1, COL24A1, COL25A1, COL26A1, COL27A1, COL28A1, COL1A1, COL1A2, COL4A1, COL4A2, COL4A3, COL4A4, COL4A5, COL4A6, COL5A1, COL5A2, COL5A3, IL10, ARG1, TINAGL1, IL1A, IL1B, TNF, IL6, CD80, VEGFA, VEGFB, VEGFC, VEGFD, PGF, PECAM1, CD86, CD40, ADAM11, CCL22, CAMP

Caption: Schematic illustration of the MSCi@MN platform mimicking the native exosome secretion pathway. Inspired by the stimulus‐responsive exosome release behavior of MSCs, the MSCi@MN platform incorporates NV conjugated with salmon sperm‐derived DNA into a hyaluronic acid‐based dissolving MN. Upon NIR irradiation, Ti3C2 MX in the base layer generates localized heat. Therefore, the controlled release of NV‐DNA into wound tissue. NV and DNA activate distinct but complementary regenerative mechanisms. Their synergistic co‐delivery of NV and DNA leads to immunomodulation, angiogenesis, extracellular matrix (ECM) regeneration, and collagen synthesis
